amentoflavone
Mus musculus, Comparative Toxicogenomics Database, MeSH C011164

Interactions in context:
- amentoflavone inhibits the reaction [1-Methyl-4-phenyl-1,2,3,6-tetrahydropyridine results in increased expression of AIF1 protein] (PMID 28185818)
- amentoflavone inhibits the reaction [1-Methyl-4-phenyl-1,2,3,6-tetrahydropyridine results in increased expression of BAX protein] (PMID 28185818)
- amentoflavone inhibits the reaction [1-Methyl-4-phenyl-1,2,3,6-tetrahydropyridine results in decreased expression of BCL2 protein] (PMID 28185818)
- amentoflavone inhibits the reaction [1-Methyl-4-phenyl-1,2,3,6-tetrahydropyridine results in increased expression of GFAP protein] (PMID 28185818)
- amentoflavone inhibits the reaction [1-Methyl-4-phenyl-1,2,3,6-tetrahydropyridine results in increased expression of IL1B protein] (PMID 28185818)
- amentoflavone inhibits the reaction [1-Methyl-4-phenyl-1,2,3,6-tetrahydropyridine results in increased expression of NOS2 protein] (PMID 28185818)
- amentoflavone inhibits the reaction [1-Methyl-4-phenyl-1,2,3,6-tetrahydropyridine results in decreased expression of TH mRNA] (PMID 28185818)
- amentoflavone inhibits the reaction [1-Methyl-4-phenyl-1,2,3,6-tetrahydropyridine results in decreased expression of TH protein] (PMID 28185818)

Effects on cell and tissue processes:
- amentoflavone inhibits the reaction [1-Methyl-4-phenyl-1,2,3,6-tetrahydropyridine results in decreased activation of protein kinase B activity], in Pars Compacta, Dopaminergic Neurons (PMID 28185818)
- amentoflavone inhibits the reaction [1-Methyl-4-phenyl-1,2,3,6-tetrahydropyridine results in increased positive regulation of neuron death], in Pars Compacta, Dopaminergic Neurons (PMID 28185818)
- amentoflavone inhibits the reaction [1-Methyl-4-phenyl-1,2,3,6-tetrahydropyridine results in decreased positive regulation of phosphatidylinositol 3-kinase activity], in Pars Compacta, Dopaminergic Neurons (PMID 28185818)
